Regulon: NagQ regulon
Organism: Jannaschia sp. CCS1
Source: RegPrecise 3
Regulator type: Transcription factor
Regulation mode: repressor
Size: 9 genes in 2 operons
Method: comparative genomics reconstruction; positions are relative to the first gene's start codon
Biological process: N-acetylglucosamine utilization
Effector: N-acetylglucosamine
Regulator family: GntR/Others
Regulator locus tag: Jann_1359
Regulog: NagQ - Rhodobacterales

Regulated operons:
Operon murQ-nagT-nagU-nagV-nagW
  Site: AAAGCCAATACAATACCA at -146 (score -1.6)
  murQ (Jann_1357): N-acetylmuramic acid 6-phosphate etherase (EC 4.2.-.-)
  nagT (Jann_1356): N-Acetyl-D-glucosamine ABC transport system, sugar-binding protein
  nagU (Jann_1355): N-Acetyl-D-glucosamine ABC transport system, permease protein 1
  nagV (Jann_1354): N-Acetyl-D-glucosamine ABC transport system, permease protein 2
  nagW (Jann_1353): N-Acetyl-D-glucosamine ABC transport system ATP-binding protein
Operon nagK-nagQ-nagB2-nagA
  Site: GATACCTTTTTAATACCT at -100 (score 0.1)
  nagK (Jann_1358): N-acetylglucosamine kinase of eukaryotic type (EC 2.7.1.59)
  nagQ (Jann_1359): Transcriptional regulator of N-Acetylglucosamine utilization, GntR family
  nagB2 (Jann_1360): Glucosamine-6-phosphate deaminase [isomerizing], alternative (EC 3.5.99.6)
  nagA (Jann_1361): N-acetylglucosamine-6-phosphate deacetylase (EC 3.5.1.25)
